Type: protein
Organism: Homo sapiens

Curated causal relations that act on it:
- ATF4 (Cyclic AMP-dependent transcription factor ATF-4) increases the expression of [this protein] by transcriptional regulation.
  Evidence (PMID 33384352; Homo sapiens): QRICH1 promotes the expression of translation-related genes. our combined ChIP-seq and RNA-seq analyses identified that QRICH1 and ATF4 were enriched at the promoters of these specific tRNA synthetases, and that ER stress positively regulated their transcription (Fig. 4I). Together, these findings suggest that QRICH1 and ATF4 modulate tRNA metabolic processes to promote secreted protein synthesis during ER stress.

Regulated entity: SARS2
Identifier: Q9NP81
Protein name: Serine--tRNA ligase, mitochondrial